Class: catalytic receptor

Ligands:
Endogenous: TRAIL [TNFSF10] (non-selective; human)
Approved drug: aponermin (agonist; human; PMID 38441805)
SC-67655 (agonist; pIC50 7.3; human)

Rank order of potency: FADD (Human)

Target: death receptor 4
Family: Tumour necrosis factor (TNF) receptor family
Genes: human TNFRSF10A